MNXR200477: reaction in the MetaNetX namespace

Reaction: 3,5-dioxo-7-phenylheptanoyl-CoA = 4-hydroxy-6-(penethyl)pyran-2-one + CoA
Mass and charge balanced.
Compounds:
- 3,5-dioxo-7-phenylheptanoyl-CoA (MNXM1560117; metacycM:CPD-26559), C34H44N7O19P3S, charge -4, SMILES CC(C)(COP(=O)([O-])OP(=O)([O-])OC[C@H]1O[C@@H](N2C=NC3=C2N=CN=C3N)[C@H](O)[C@@H]1OP(=O)([O-])[O-])[C@@H](O)C(=O)NCCC(=O)NCCSC(=O)CC(=O)CC(=O)CCC1=CC=CC=C1
- 4-hydroxy-6-(penethyl)pyran-2-one (MNXM1560118; metacycM:CPD-26560), C13H12O3, charge 0, SMILES O=C1C=C(O)C=C(CCC2=CC=CC=C2)O1
- CoA (MNXM727276; chebi:57287), C21H32N7O16P3S, charge -4, SMILES CC(C)(COP(=O)([O-])OP(=O)([O-])OC[C@H]1O[C@@H](N2C=NC3=C2N=CN=C3N)[C@H](O)[C@@H]1OP(=O)([O-])[O-])[C@@H](O)C(=O)NCCC(=O)NCCS

The same reaction in each source database:
- MetaCyc RXN-24016: 3,5-dioxo-7-phenylheptanoyl-CoA => 4-hydroxy-6-(penethyl)pyran-2-one + coenzyme A
